Organism: Rhodococcus jostii (strain RHA1)

Sub-pathway: D-glyceraldehyde 3-phosphate and glycerone phosphate from D-glucose
Step 2 of 4: Glucose-6-phosphate isomerase 1, gene pgi1 (RHA1_ro05567), UniProt Q0S539, EC 5.3.1.9
  alpha-D-glucose 6-phosphate = beta-D-fructose 6-phosphate [RHEA:11816]
  Location: Cytoplasm
  Function: Catalyzes the reversible isomerization of glucose-6-phosphate to fructose-6-phosphate.
  Evidence for the pathway: by sequence model
Step 2 of 4: Glucose-6-phosphate isomerase 2, gene pgi2 (RHA1_ro11063), UniProt Q0RVH6, EC 5.3.1.9
  alpha-D-glucose 6-phosphate = beta-D-fructose 6-phosphate [RHEA:11816]
  Location: Cytoplasm
  Function: Catalyzes the reversible isomerization of glucose-6-phosphate to fructose-6-phosphate.
  Evidence for the pathway: by sequence model
Step 2 of 4: Glucose-6-phosphate isomerase 3, gene pgi3 (RHA1_ro11167), UniProt Q0RV72, EC 5.3.1.9
  alpha-D-glucose 6-phosphate = beta-D-fructose 6-phosphate [RHEA:11816]
  Location: Cytoplasm
  Function: Catalyzes the reversible isomerization of glucose-6-phosphate to fructose-6-phosphate.
  Evidence for the pathway: by sequence model
Step 2 of 4: Glucose-6-phosphate isomerase 4, gene pgi4 (RHA1_ro11327), UniProt Q0RUR2, EC 5.3.1.9
  alpha-D-glucose 6-phosphate = beta-D-fructose 6-phosphate [RHEA:11816]
  Location: Cytoplasm
  Function: Catalyzes the reversible isomerization of glucose-6-phosphate to fructose-6-phosphate.
  Evidence for the pathway: by sequence model

Sub-pathway: D-glyceraldehyde 3-phosphate from glycerone phosphate
Step 1 of 1: Triosephosphate isomerase, gene tpiA (RHA1_ro07179), UniProt Q0S0J3, EC 5.3.1.1
  D-glyceraldehyde 3-phosphate = dihydroxyacetone phosphate [RHEA:18585]
  Location: Cytoplasm
  Evidence for the pathway: by sequence model

Sub-pathway: pyruvate from D-glyceraldehyde 3-phosphate
Step 2 of 5: Phosphoglycerate kinase, gene pgk (RHA1_ro07178), UniProt Q0S0J4, EC 2.7.2.3
  (2R)-3-phosphoglycerate + ATP = (2R)-3-phospho-glyceroyl phosphate + ADP [RHEA:14801]
  Location: Cytoplasm
  Evidence for the pathway: by sequence model
Step 3 of 5: 2,3-bisphosphoglycerate-dependent phosphoglycerate mutase, gene gpmA (RHA1_ro02070), UniProt Q0SF09, EC 5.4.2.11
  (2R)-2-phosphoglycerate = (2R)-3-phosphoglycerate [RHEA:15901]
  Function: Catalyzes the interconversion of 2-phosphoglycerate and 3-phosphoglycerate.
  Evidence for the pathway: by sequence model
Step 4 of 5: Enolase, gene eno (RHA1_ro05777), UniProt Q0S4I1, EC 4.2.1.11
  (2R)-2-phosphoglycerate = phosphoenolpyruvate + H2O [RHEA:10164]
  Cofactors: Mg(2+)
  Location: Cytoplasm. Secreted. Cell surface
  Evidence for the pathway: by sequence model

Pathway: glycolysis (carbohydrate degradation) in Rhodococcus jostii (strain RHA1).
